EC 2.1.1.372: [histone H4]-lysine(20) N-trimethyltransferase

Class: Transferases (EC 2.-.-.-) > Transferring one-carbon groups (EC 2.1.-.-) > Methyltransferases (EC 2.1.1.-)
Reaction catalysed:
- L-lysyl(20)-[histone H4] + 3 S-adenosyl-L-methionine = N(6),N(6),N(6)-trimethyl-L-lysyl(20)-[histone H4] + 3 S-adenosyl-L-homocysteine + 3 H(+)
Rhea reactions: L-lysyl(20)-[histone H4] + 3 S-adenosyl-L-methionine = N(6),N(6),N(6)-trimethyl-L-lysyl(20)-[histone H4] + 3 S-adenosyl-L-homocysteine + 3 H(+) (RHEA:64456)
Comments:
- The enzyme, characterized from the fission yeast Schizosaccharomyces pombe, catalyzes three successive methylations of the L-lysine-20 residue of histone H4 (H4K20), forming the trimethylated form.
- The methylation of this site is apparently not involved in the regulation of gene expression or heterochromatin function but participates in DNA damage response. cf. EC 2.1.1.361 and EC 2.1.1.362.

Swiss-Prot proteins (16 in 16 organisms):
- Aspergillus fumigatus (strain ATCC MYA-4609 / CBS 101355 / FGSC A1100 / Af293) (Neosartorya fumigata): set9 (Q4X1W8)
- Aspergillus nidulans (strain FGSC A4 / ATCC 38163 / CBS 112.46 / NRRL 194 / M139) (Emericella nidulans): set9 (Q5AZY3)
- Aspergillus oryzae (strain ATCC 42149 / RIB 40) (Yellow koji mold): set9 (Q2TZH4)
- Aspergillus terreus (strain NIH 2624 / FGSC A1156): set9 (Q0C9E6)
- Chaetomium globosum (strain ATCC 6205 / CBS 148.51 / DSM 1962 / NBRC 6347 / NRRL 1970) (Soil fungus): SET9 (Q2H8D5)
- Coccidioides immitis (strain RS) (Valley fever fungus): SET9 (Q1E9C0)
- Danio rerio (Zebrafish) (Brachydanio rerio): smyd5 (F1RET2)
- Gallus gallus (Chicken): SMYD5 (Q5ZIZ2)
- Gibberella zeae (strain ATCC MYA-4620 / CBS 123657 / FGSC 9075 / NRRL 31084 / PH-1) (Wheat head blight fungus) (Fusarium graminearum): SET9 (Q4I8C9)
- Homo sapiens (Human): SMYD5 (Q6GMV2)
- Mus musculus (Mouse): Smyd5 (Q3TYX3)
- Neurospora crassa (strain ATCC 24698 / 74-OR23-1A / CBS 708.71 / DSM 1257 / FGSC 987): hlm-1 (Q7SBJ9)
- Parastagonospora nodorum (strain SN15 / ATCC MYA-4574 / FGSC 10173) (Glume blotch fungus) (Phaeosphaeria nodorum): SET9 (Q0U3A4)
- Schizosaccharomyces pombe (strain 972 / ATCC 24843) (Fission yeast): set9 (Q9USK2)
- Xenopus laevis (African clawed frog): smyd5 (Q6GPQ4)
- Yarrowia lipolytica (strain CLIB 122 / E 150) (Yeast) (Candida lipolytica): SET9 (Q6C519)
